MNXR114944: acyl-CoA 11-(E)-desaturase

Reaction: tetradecanoyl-CoA + 2 a reduced b-type cytochrome + O2 = trans-tetradec-11-enoyl-CoA + 2 an oxidized b-type cytochrome + 2 H2O
Not balanced or not checked.
EC numbers: 1.14.19.24 (acyl-CoA 11-(E)-desaturase)

The same reaction in each source database:
- MetaCyc 1.14.99.31-RXN: myristoyl-CoA + 2 a ferrocytochrome b5 + dioxygen + 2 H+ => (11E)-tetradecenoyl-CoA + 2 a ferricytochrome b5 + 2 H2O
